Reaction: Enzyme-cysadenylate-PPi complex (MNXM1100167) = MshC (MNXM1100168) + ATP (MNXM3) + L-cysteine (MNXM738068)
Not balanced or not checked.

The same reaction in each source database:
- SABIO-RK: ATP + L-Cysteine + MshC = Enzyme-cysadenylate-PPi complex

Names: L-cysteine:1D-myo-inositol 2-amino-2-deoxy-alpha-D-glucopyranoside ligase
EC numbers: 6.3.1.13 (L-cysteine:1D-myo-inositol 2-amino-2-deoxy-alpha-D-glucopyranoside ligase)
Source identifiers: SABIO-RK 15019
MetaNetX MNXR172805
